(21Z,24Z,27Z,30Z)-hexatriacontatetraenoyl-CoA (cpd40421) in ModelSEED biochemistry

formula C57H94N7O17P3S, charge -4; SMILES CCCCC/C=C\C/C=C\C/C=C\C/C=C\CCCCCCCCCCCCCCCCCCCC(=O)SCCNC(=O)CCNC(=O)[C@H](O)C(C)(C)COP(=O)([O-])OP(=O)([O-])OC[C@H]1O[C@@H](n2cnc3c(N)ncnc32)[C@H](O)[C@@H]1OP(=O)([O-])[O-]; InChIKey FLEXVBLUUFFABO-GEMDTXPYSA-J

Synonyms: (21Z,24Z,27Z,30Z)-hexatriacontatetraenoyl-coenzyme A(4-); 3'-phosphonatoadenosine 5'-{3-[(3R)-4-({3-[(2-{[(21Z,24Z,27Z,30Z)-3-oxohexatriaconta-21,24,27,30-tetraenoyl]sulfanyl}ethyl)amino]-3-hydroxy-3-oxopropyl}amino)-2,2-dimethyl-4-oxobutyl] diphosphate}; C36:4(omega-6)-CoA(4-); all-cis-(omega-6)-hexatriacontatetraenoyl-CoA(4-)

ChEBI 74293

Formed in:
- NADPH + H+ + (2E,21Z,24Z,27Z,30Z)-hexatriacontapentaenoyl-CoA => NADP + (21Z,24Z,27Z,30Z)-hexatriacontatetraenoyl-CoA (rxn50982)
Consumed in:
- H+ + Malonyl-CoA + (21Z,24Z,27Z,30Z)-hexatriacontatetraenoyl-CoA <=> CoA + CO2 + 3-oxo-(23Z,26Z,29Z,32Z)-octatriacontatetraenoyl-CoA (rxn50573)